1,2-dihexanoylglycerol (cpd39533) in ModelSEED biochemistry

formula C15H28O5, charge 0; SMILES CCCCCC(=O)OCC(CO)OC(=O)CCCCC; InChIKey DRUFTGMQJWWIOL-UHFFFAOYSA-N

Synonyms: 1,2-dicaproylglycerol

ChEBI 177077

Consumed in:
- Myristoyl-CoA + 1,2-dihexanoylglycerol <=> CoA + 1,2-dihexanoyl-3-tetradecanoylglycerol (rxn56483)
- Palmitoyl-CoA + 1,2-dihexanoylglycerol <=> CoA + 1,2-dihexanoyl-3-hexadecanoylglycerol (rxn56484)
- strcoa + 1,2-dihexanoylglycerol <=> CoA + 1,2-dihexanoyl-3-octadecanoylglycerol (rxn56485)
- 1,2-dihexanoylglycerol + (7Z,10Z,13Z)-hexadecatrienoyl-CoA <=> CoA + 1,2-dihexanoyl-3-(7Z,10Z,13Z-hexadecatrienoyl)-glycerol (rxn56486)
- Oleoyl-CoA + 1,2-dihexanoylglycerol <=> CoA + 1,2-dihexanoyl-3-(9Z-octadecenoyl)-glycerol (rxn56487)
- alpha-Linolenoyl-CoA + 1,2-dihexanoylglycerol <=> CoA + 1,2-dihexanoyl-3-(9Z,12Z,15Z-octadecatrienoyl)-glycerol (rxn56488)